MNXR132542: reaction in the MetaNetX namespace

Reaction: GbE (MNXM164792) + O2 (MNXM735438) = GbE-O2 complex (MNXM167788)
Not balanced or not checked.
Compounds:
- GbE (MNXM164792; sabiorkM:29732)
- O2 (MNXM735438; chebi:15379), O2, charge 0, SMILES O=O
- GbE-O2 complex (MNXM167788; sabiorkM:29733)

The same reaction in each source database:
- SABIO-RK 14013: O2 + GbE = GbE-O2 complex
